ALB: pathway-derived functional interactions
Reactome functional interaction network. Organism: Homo sapiens.

ALB acts on and is acted on by [activation, catalysis, same complex, shared input] FAM20C.
ALB is acted on by [activation] FAM20A.
ALB is functionally linked, without direction, to [shared input] HPX.